Candidate Homo sapiens genes, from OCR of the figure and alias matching: XPA, ERCC1, PCNA

Caption: AKT's role in the NER pathway. AKT phosphorylates P300 and increases its HAT activity, which is important for histone acetylation and initial damage recognition factors to access damaged DNA. AKT reverse-regulates XPC expression through p130 and p38. Moreover, AKT is essential for the basal expression of ERCC1, which cuts 5′ to the damaged DNA with XPE.
Paper: Role of AKT signaling in DNA repair and clinical response to cancer therapy. Qun Liu, et al. Neuro Oncol. 2014 Oct;16(10):1313-1323. PMC4165418, Fig. 3
Pathway figure: AKT's role in the NER pathway
